Organism: Homo sapiens

Regulation collected from pathway and interaction resources:
- Binding partners, no direction known: BEND3 [HuRI, IntAct; PMID 25416956, 32296183]; HMMR [HuRI, IntAct; PMID 25416956, 31515488]; NYAP2 [HINT, IntAct; PMID 33961781, 25416956]; RANBP3 [HINT, HuRI; PMID 33961781]; SEPTIN6 [HuRI, IntAct; PMID 25416956, 32296183]; SNCB [HuRI, IntAct; PMID 32296183, 32814053]; SSX2IP [HuRI, IntAct; PMID 25416956, 32296183]; TRIM23 [HuRI, InnateDB, IntAct; PMID 25416956, 32296183]

Intercellular roles and location: intracellular

Target: MORN4
Identifier: Q8NDC4
Protein name: MORN repeat-containing protein 4